RHEA:40439: sulfoquinovose isomerase

Enzyme classification: EC 5.3.1.31, sulfoquinovose isomerase
Equation: 6-sulfo-beta-D-quinovose = 6-deoxy-6-sulfo-D-fructose
Left side:
- 6-sulfo-beta-D-quinovose [6-sulfo-β-D-quinovose(1−)]: CHEBI:142957; formula C6H11O8S, charge -1; SMILES O=S(=O)([O-])C[C@H]1O[C@@H](O)[C@H](O)[C@@H](O)[C@@H]1O
Right side:
- 6-deoxy-6-sulfo-D-fructose [6-deoxy-6-sulfo-D-fructofuranose(1−)]: CHEBI:77133; formula C6H11O8S, charge -1; SMILES O=S(=O)([O-])C[C@H]1OC(O)(CO)[C@@H](O)[C@@H]1O
Reaction SMILES (left to right): O=S(=O)([O-])C[C@H]1O[C@@H](O)[C@H](O)[C@@H](O)[C@@H]1O>>O=S(=O)([O-])C[C@H]1OC(O)(CO)[C@@H](O)[C@@H]1O
Status: approved, chemically balanced.
Gene Ontology function: GO:0061593 sulfoquinovose isomerase activity
Cross-references: EcoCyc RXN-15296; MetaCyc RXN-15296; KEGG R10765

Enzymes curated in Swiss-Prot (6 proteins, 6 organisms):
- Alkalicoccus urumqiensis (Bacillus urumqiensis): sqvD, Sulfoquinovose isomerase (A0A2P6MHU9; physiological direction left-to-right; experimental)
- Clostridium sp. (strain MSTE9): sqvD, Sulfoquinovose isomerase (J1H1H5; physiological direction left-to-right; experimental)
- Escherichia coli (strain K12): yihS, Sulfoquinovose isomerase (P32140; physiological direction left-to-right; experimental; PMID:24463506, PMID:33791429)
- Priestia aryabhattai (Bacillus aryabhattai): sftI, Sulfoquinovose isomerase (A0A7W3RDA3; physiological direction left-to-right; experimental; PMID:32919372)
- Priestia megaterium (strain ATCC 12872 / QMB1551) (Bacillus megaterium): sqvD, Sulfoquinovose isomerase (D5E1S9; physiological direction left-to-right; experimental; PMID:33036753)
- Salmonella typhimurium (strain LT2 / SGSC1412 / ATCC 700720): yihS, Sulfoquinovose isomerase (Q8ZKT7; physiological direction left-to-right; experimental; PMID:33791429)

Literature: PMID:33791429, PMID:24463506
